OptFlux repository model iCyp752: superpathway of ergosterol biosynthesis I
Organism: an organism that the file does not name
1 reaction and 1 gene.
The model file names no subsystems; reactions are grouped by the subsystem or pathway that their identifiers have in BiGG, VMH, KEGG or MetaCyc, so a group may be only a fragment of its pathway.

- H+ + NADPH + 2 Farnesyldiphosphate -> 2 PPi + NADP + Supraene in the cytosol. Squalene synthase (EC 2.5.1.21), encoded by PCC8801_0502.